# Protein K3 (gene OPG041, UniProt P20639, HMDBP14116)

Organism: Vaccinia virus Copenhagen
Specific function: Viral mimic of eIF-2-alpha that acts as a pseudosubstrate for EIF2AK2/PKR kinase. Inhibits therefore eIF-2-alpha phosphorylation by host EIF2AK2/PKR kinase and prevents protein synthesis shutoff (By similarity).
Domains: S1 (PF00575)

## Associated metabolites
Pseudosubstrate

## Gene Ontology
Biological process: suppression by virus of host PKR activity; suppression by virus of host type I interferon-mediated signaling pathway
Molecular function: peptidase inhibitor activity; RNA binding

## References
PMID 2219722, PMID 1711259